A drug

## Properties
- Formula: C230H343N59O65
- Exact mass: 4971.5348
- Mol weight: 4974.54
- Type: Peptide
- Sequence: PKPEKPGEDA SPEEWQRYYA ELRHYLNWLT RQRY

## Efficacy
- Antidiabetic, Antiobesity

## Targets
- NPY

## Pathways of the targets
- Neuroactive ligand-receptor interaction (hsa04080)
- Adipocytokine signaling pathway (hsa04920)
- Regulation of lipolysis in adipocytes (hsa04923)

The drug described above: Nisotirostide (USAN)
KEGG drug D12769
Also called: Nisotirotide

## Classification
- Target-based classification of drugs > Cytokines and receptors > Neuropeptides > Neuropeptides (GPCR-binding) > NPY

## Comment
- Treatment of diabetes and/or obesity

## Cross-references
- CAS: 2663844-45-7
- PubChem: 497621182
